Heme O biosynthesis in Marinobacter nauticus (strain ATCC 700491 / DSM 11845 / VT8) (Marinobacter aquaeolei)

Class: Porphyrin-containing compound metabolism

Sub-pathway: heme O from protoheme
Step 1 of 1: Protoheme IX farnesyltransferase, gene cyoE (Maqu_0070), UniProt A1TWQ8, EC 2.5.1.141
  heme b + (2E,6E)-farnesyl diphosphate + H2O = Fe(II)-heme o + diphosphate [RHEA:28070]
  Location: Cell inner membrane; Multi-pass membrane protein
  Function: Converts heme B (protoheme IX) to heme O by substitution of the vinyl group on carbon 2 of heme B porphyrin ring with a hydroxyethyl farnesyl side group.
  Evidence for the pathway: by sequence model
